EC 1.14.14.141: psoralen synthase

Reaction catalysed:
- (7S)-marmesin + reduced [NADPH--hemoprotein reductase] + O2 = psoralen + acetone + oxidized [NADPH--hemoprotein reductase] + 2 H2O + H(+)
Comments:
- This microsomal cytochrome P450 (heme-thiolate) enzyme is rather specific for (+)-marmesin, although it can also accept 5-hydroxymarmesin to a much lesser extent.
- Furanocoumarins protect plants from fungal invasion and herbivore attack.
- (+)-columbianetin, the angular furanocoumarin analog of the linear furanocoumarin (+)-marmesin, acts as a competitive inhibitor even though it is not a substrate.
- Formerly EC 1.14.13.102.
Class: Oxidoreductases (EC 1.-.-.-) > Acting on paired donors, with incorporation or reduction of molecular oxygen. The oxygen incorporated need not be derived from O2 (EC 1.14.-.-) > With reduced flavin or flavoprotein as one donor, and incorporation of one atom of oxygen (EC 1.14.14.-)
Rhea reactions: (7S)-marmesin + reduced [NADPH--hemoprotein reductase] + O2 = psoralen + acetone + oxidized [NADPH--hemoprotein reductase] + 2 H2O + H(+) (RHEA:19281)
Cofactors recorded on its proteins: heme (1)
Pathways recorded on its proteins:
- Secondary metabolite biosynthesis (1)

Swiss-Prot proteins (3 in 3 organisms):
- Ammi majus (Bishop's weed): CYP71AJ1 (Q6QNI4)
- Apium graveolens (Celery): CYP71AJ2 (C0SJS4)
- Pastinaca sativa (Wild parsnip) (Anethum pastinaca): CYP71AJ3 (C0SJS2)
